A biochemical reaction

## Equation
D-Lysine + 2-Oxo acid <=> 6-Amino-2-oxohexanoate + D-Amino acid

## Compounds
2-Oxo acid (C00161, C2HO3R)
D-Amino acid (C00405, C2H4NO2R)
D-Lysine (C00739, C6H14N2O2)
6-Amino-2-oxohexanoate (C03239, C6H11NO3)

## Substrate-product pairs
D-Lysine / 6-Amino-2-oxohexanoate (RC00006)
2-Oxo acid / D-Amino acid (RC00025)

## Pathways
Lysine degradation (map00310)
D-Amino acid metabolism (map00470)
Metabolic pathways (map01100)
Microbial metabolism in diverse environments (map01120)

This reaction is D-lysine:2-oxocarboxylate aminotransferase.
KEGG reaction R02851

## Enzymes
D-amino-acid transaminase (EC 2.6.1.21)

## Orthologs
D-alanine transaminase (dat, K00824)
